RHEA:40759: 1-hexadecanoylglycerone 3-phosphate + (5Z,8Z,11Z,14Z)-eicosatetraenoate = 1-(5Z,8Z,11Z,14Z-eicosatetraenoyl)-glycerone 3-phosphate + hexadecanoate

Left side:
- 1-hexadecanoylglycerone 3-phosphate [1-palmitoylglycerone 3-phosphate(2−)]: CHEBI:58303; formula C19H35O7P, charge -2; SMILES CCCCCCCCCCCCCCCC(=O)OCC(=O)COP(=O)([O-])[O-]
- (5Z,8Z,11Z,14Z)-eicosatetraenoate [arachidonate]: CHEBI:32395; formula C20H31O2, charge -1; SMILES CCCCC/C=C\C/C=C\C/C=C\C/C=C\CCCC(=O)[O-]
Right side:
- 1-(5Z,8Z,11Z,14Z-eicosatetraenoyl)-glycerone 3-phosphate [1-arachidonoylglycerone 3-phosphate(2−)]: CHEBI:77494; formula C23H35O7P, charge -2; SMILES CCCCC/C=C\C/C=C\C/C=C\C/C=C\CCCC(=O)OCC(=O)COP(=O)([O-])[O-]
- hexadecanoate: CHEBI:7896; formula C16H31O2, charge -1; SMILES CCCCCCCCCCCCCCCC(=O)[O-]
Reaction SMILES (left to right): CCCCCCCCCCCCCCCC(=O)OCC(=O)COP(=O)([O-])[O-].CCCCC/C=C\C/C=C\C/C=C\C/C=C\CCCC(=O)[O-]>>CCCCC/C=C\C/C=C\C/C=C\C/C=C\CCCC(=O)OCC(=O)COP(=O)([O-])[O-].CCCCCCCCCCCCCCCC(=O)[O-]
Status: approved, chemically balanced.
Specific form of: 1-hexadecanoylglycerone 3-phosphate + a long-chain fatty acid = a 1-acylglycerone 3-phosphate + hexadecanoate (RHEA:40727)

Literature: PMID:836271
